Complex: SNARE complex (Stx5, Gosr2, Sec22b, Bet1)
Species: Rattus norvegicus
Database: CORUM
Description: SNARE complexes are major players in secretory and endocytic vesicular transport. For vesicular fusion, vesicular bound v-SNARE proteins (e.g. synaptobrevin/VAMP) and membrane bound t-SNARE proteins (e.g. syntaxin and SNAP-25) form a ternary complex which performs the fusion of vesicle and membrane.
Functions: protein binding; vesicle fusion; synaptic vesicle transport; synaptic vesicle exocytosis; plasma membrane
Purification: coimmunoprecipitation
Reference: PMID 11035026

Subunits (4):
- Bet1 (Bet1 golgi vesicular membrane trafficking protein): BET1 homolog
- Gosr2 (golgi SNAP receptor complex member 2): Golgi SNAP receptor complex member 2
- Sec22b (SEC22 homolog B, vesicle trafficking protein): Vesicle-trafficking protein SEC22b
- Stx5 (syntaxin 5): Syntaxin-5
